# acetoin:NAD+ oxidoreductase
KEGG reaction R02343

Equation:
Acetoin + NAD+ <=> Diacetyl + NADH + H+

Compounds:
- NAD+ (C00003, C21H28N7O14P2)
- NADH (C00004, C21H29N7O14P2)
- H+ (C00080, H)
- Acetoin (C00466, C4H8O2)
- Diacetyl (C00741, C4H6O2)

Substrate-product pairs:
- NAD+ / NADH (RC00001)
- Acetoin / Diacetyl (RC00205)

Cross-references:
- RHEA: 22903
